Organism: Homo sapiens
Source: CORUM
Cell line: Hepatocellular carcinoma (HCC) cells
Purification: coimmunoprecipitation
Reference: PMID 29483096

Subunits (3):
- CTNNB1 (catenin beta 1): Catenin beta-1
- GSK3B (glycogen synthase kinase 3 beta): Glycogen synthase kinase-3 beta
- PHF19 (PHD finger protein 19): PHD finger protein 19

Complex: CTNNB1-GSK3B-PHF19 complex
Probably human PCL3s regulated beta-catenin/TCFsignaling in the cytoplasm but not in the nucleus (PMID:29483096) PCL3s is the short splice variant of PHF19 (PCL3) (Q5T6S3-2).
Synonyms: PCL3s-beta-catenin-GSK3beta complex
Functions: cytoplasm; regulation of beta-catenin-TCF complex assembly
